A KEGG ortholog group

Pathways
IgSF CAM signaling (map04517)
Tight junction (map04530)
Epithelial cell signaling in Helicobacter pylori infection (map05120)

Functional classification
KEGG Orthology (KO) > Brite Hierarchies > Protein families: signaling and cellular processes > Cell adhesion molecules
Cell adhesion molecules > Immunoglobulin superfamily > CTX family

Name of this ortholog: junctional adhesion molecule 4
KEGG ortholog K06786
Symbol: JAM4, JCAM

Genes in model organisms
Homo sapiens (human): IGSF5
Mus musculus (house mouse): Igsf5
Rattus norvegicus (rat): Igsf5
Danio rerio (zebrafish): igsf5a

References
Hirabayashi S et al. JAM4, a junctional cell adhesion molecule interacting with a tight junction protein, MAGI-1. Mol Cell Biol 23:4267-82 (2003) PMID:12773569
